Relations of Homo sapiens FAT3 in Comparative Toxicogenomics Database, through Pathway Commons
This database curates links between chemicals and genes. Its gene-to-gene pairs are inferred by rule, often only because both genes are linked to the same chemical, so the cited papers may not show a direct effect.

FAT3 has its expression controlled by NOG [PMID 27188386].
FAT3 is affected by 17beta-estradiol [PMID 22574217]; 2,2',5,5'-tetrachlorobiphenyl [PMID 36804509]; Delta(9)-tetrahydrocannabinol [PMID 29691375]; N(alpha)-methyl-L-tryptophan [PMID 31054353]; N-Nitrosopyrrolidine [PMID 32234424]; O-methyleugenol [PMID 32234424]; acetylsalicylic acid [PMID 11906190]; aflatoxin B1 [PMID 30157460]; amosite asbestos [PMID 29626692]; benzo[a]pyrene [PMID 27901495]; bisphenol A [PMID 28505145, 31601247]; cadmium atom [PMID 21120746]; cisplatin [PMID 27392435]; crocidolite asbestos [PMID 29626692]; dorsomorphin [PMID 27188386]; doxorubicin [PMID 29803840]; entinostat [PMID 26272509, 27188386]; formaldehyde [PMID 23649840]; ivermectin [PMID 32959892]; methotrexate [PMID 24449571]; methylmercury chloride [PMID 28001369]; nickel atom [PMID 24768652, 25583101]; p-chloromercuribenzoic acid [PMID 26272509, 27188386]; panobinostat [PMID 26272509, 27188386]; silicon dioxide [PMID 25895662].
FAT3 is affected by sodium arsenite [PMID 28589171, 34032870]; sunitinib [PMID 31533062]; temozolomide [PMID 31758290]; valproic acid [PMID 24383497, 25979313, 26272509, 27188386, 29154799].